Pathway: pyruvate fermentation to lactate
Organism: Staphylococcus aureus (strain JH1)

Class: Fermentation

Sub-pathway: (S)-lactate from pyruvate
Step 1 of 1: L-lactate dehydrogenase 1, gene ldh1 (SaurJH1_0231), UniProt A6TY25, EC 1.1.1.27
  (S)-lactate + NAD(+) = pyruvate + NADH + H(+) [RHEA:23444]
  Location: Cytoplasm
  Evidence for the pathway: by sequence model
Step 1 of 1: L-lactate dehydrogenase 2, gene ldh2 (SaurJH1_2678), UniProt A6U4Y2, EC 1.1.1.27
  (S)-lactate + NAD(+) = pyruvate + NADH + H(+) [RHEA:23444]
  Location: Cytoplasm
  Evidence for the pathway: by sequence model
